EC 1.1, Acting on the CH-OH group of donors (SABIO-RK enzyme)
Class: Oxidoreductases > Acting on the CH-OH group of donors

Reactions measured:
- D-Lactate + Acceptor <-> Pyruvate + Reduced acceptor
- NAD+ + 2-Hydroxybutyrate <-> NADH + H+ + 2-Oxobutyrate
- NAD+ + (R)-Mandelate <-> NADH + H+ + alpha-Oxo-benzeneacetic acid
- 1-Phenylethanol <-> 2 H+ + 2 e- + Acetophenone
- Acceptor + 2,6-Dihydroxycyclohexane-1-carboxyl-CoA <-> Reduced acceptor + 6-Oxo-2-hydroxycyclohexane-1-carboxyl-CoA
- Acceptor + 2-Hydroxy-4-isopropenylcyclohexane-1-carboxyl-CoA <-> Reduced acceptor + 4-Isopropenyl-2-oxy-cyclohexanecarboxyl-CoA
- O2 + Acceptor + Myrtenol <-> 2 H2O + Reduced acceptor + Myrtenal
- Pinocarveol <-> H+ + Pinocarvone
- NAD+ + 3-Hydroxy-2,6-dimethyl-5-methylene-heptanoyl-CoA <-> NADH + H+ + 2,6-Dimethyl-5-methylene-3-oxo-heptanoyl-CoA
- Benzene-1,2,4-triol <-> 2-Hydroxy-1,4-benzoquinone
- 2-Hydroxy-1,4-benzoquinone <-> H2O + 1,4-Benzoquinone
- NADH + H+ + 4-Methyl-2-oxopentanoate <-> NAD+ + 2-Hydroxyisocaproate
- NADH + H+ + 2-Oxopentanoate <-> NAD+ + 2-Hydroxyvalerate
- NADH + H+ + Phenylpyruvate <-> NAD+ + 2-Hydroxy-3-phenylpropanoic acid
- NADH + H+ + alpha-Ketovaline <-> NAD+ + 2-Hydroxyisovalerate
- NADH + H+ + alpha-Oxo-benzeneacetic acid <-> NAD+ + Mandelate
- NADH + H+ + 3-Hydroxypyruvate <-> NAD+ + Glycerate
- NADH + H+ + 2-Oxohexanoate <-> NAD+ + 2-Hydroxycaproate
- L-Lactate + Acceptor <-> Pyruvate + Reduced acceptor
- L-Lactate + 3-(4,5-Dimethylthiazolyl)-2,5-diphenyltetrazolium bromide <-> Pyruvate + Reduced 3-(4,5-Dimethylthiazolyl)-2,5-diphenyltetrazolium bromide
- 2-Hydroxybutyrate + 3-(4,5-Dimethylthiazolyl)-2,5-diphenyltetrazolium bromide <-> 2-Oxobutyrate + Reduced 3-(4,5-Dimethylthiazolyl)-2,5-diphenyltetrazolium bromide